Regulator: Membrane_blebbing
Type: phenotype
Organism: Homo sapiens
Identifier: SIGNOR-PH24

Targets:
1. Membrane_blebbing (phenotype) up-regulates the activity of BMI1 by phosphorylation at Ser316. PMID 22505453